KCNC1: innate immunity interactions
Curated in InnateDB. Organism: Homo sapiens.

- DPP10 interacts with KCNC1 (physical association). coimmunoprecipitation, epithelial cell, embryonic kidney cell line, PMID 15911355